Pathway: heme O biosynthesis
Organism: Rickettsia conorii (strain ATCC VR-613 / Malish 7)

Class: Porphyrin-containing compound metabolism

Sub-pathway: heme O from protoheme
Step 1 of 1: Protoheme IX farnesyltransferase, gene ctaB (RC0469), UniProt Q92IF1, EC 2.5.1.141
  heme b + (2E,6E)-farnesyl diphosphate + H2O = Fe(II)-heme o + diphosphate [RHEA:28070]
  Location: Cell inner membrane; Multi-pass membrane protein
  Evidence for the pathway: by sequence model
